Pawr: innate immunity interactions
Curated in InnateDB. Organism: Mus musculus.

- Akt1 interacts with Pawr (physical association). coimmunoprecipitation, embryonic fibroblast cell line, PMID 16209943